Compound: 2-Hydroxyethyl-CoM
KEGG compound C21752

## Properties
  Formula: C4H10O4S2
  Exact mass: 186.0021
  Mol weight: 186.25

## Reactions
  Ethylene oxide + Coenzyme M <=> 2-Hydroxyethyl-CoM (R11897, EC 4.4.1.23)
  2-Hydroxyethyl-CoM <=> Acetyl-CoA (R11898)

## Pathways
  Chloroalkane and chloroalkene degradation (map00625)
  Microbial metabolism in diverse environments (map01120)

## Cross-references
  PubChem: 354264346
